MNXR95841: ATP:nicotinamide-nucleotide adenylyltransferase

Reaction: diphosphate + NAD(+) = H(+) + beta-nicotinamide D-ribonucleotide + ATP
Mass and charge balanced.
Compounds:
- diphosphate (MNXM11; chebi:33019), HO7P2, charge -3, SMILES [H]OP(=O)([O-])OP(=O)([O-])[O-]
- NAD(+) (MNXM8; chebi:57540), C21H26N7O14P2, charge -1, SMILES NC(=O)C1=CC=C[N+]([C@@H]2O[C@H](COP(=O)([O-])OP(=O)([O-])OC[C@H]3O[C@@H](N4C=NC5=C4N=CN=C5N)[C@H](O)[C@@H]3O)[C@@H](O)[C@H]2O)=C1
- H(+) (MNXM1; mnx:PROTON), H, charge 1, SMILES [H+]
- beta-nicotinamide D-ribonucleotide (MNXM355; chebi:14649), C11H14N2O8P, charge -1, SMILES NC(=O)C1=C[N+]([C@@H]2O[C@H](COP(=O)([O-])[O-])[C@@H](O)[C@H]2O)=CC=C1
- ATP (MNXM3; chebi:30616), C10H12N5O13P3, charge -4, SMILES NC1=NC=NC2=C1N=CN2[C@@H]1O[C@H](COP(=O)([O-])OP(=O)([O-])OP(=O)([O-])[O-])[C@@H](O)[C@H]1O
EC numbers: 2.7.7.1 (nicotinamide-nucleotide adenylyltransferase); 2.7.7.18 (nicotinate-nucleotide adenylyltransferase)

The same reaction in each source database:
- BiGG ANNAT (ATP:nicotinamide-nucleotide adenylyltransferase): Nicotinamide adenine dinucleotide + Diphosphate = ATP C10H12N5O13P3 + 2 H+ + NMN C11H14N2O8P
- BiGG ANNATn (ATP:nicotinamide-nucleotide adenylyltransferase, nucleus): Nicotinamide adenine dinucleotide + Diphosphate = ATP C10H12N5O13P3 + 2 H+ + NMN C11H14N2O8P
- BiGG NMNAT (Nicotinamide-nucleotide adenylyltransferase): Nicotinamide adenine dinucleotide + Diphosphate = ATP C10H12N5O13P3 + H+ + NMN C11H14N2O8P
- BiGG NMNATm (Nicotinamide nucleotide adenylyltransferase mitochondrial): Nicotinamide adenine dinucleotide + Diphosphate = ATP C10H12N5O13P3 + H+ + NMN C11H14N2O8P
- BiGG NMNATn (Nicotinamide-nucleotide adenylyltransferase): Nicotinamide adenine dinucleotide + Diphosphate = ATP C10H12N5O13P3 + H+ + NMN C11H14N2O8P
- KEGG R00137 (ATP:nicotinamide-nucleotide adenylyltransferase): ATP + Nicotinamide D-ribonucleotide <=> Diphosphate + NAD+
- MetaCyc 2.7.7.1-RXN: H+ + beta-nicotinamide D-ribonucleotide + ATP => NAD+ + diphosphate
- Rhea 21360: beta-nicotinamide D-ribonucleotide + ATP + H(+) = diphosphate + NAD(+)
- SABIO-RK 706: ATP + Nicotinamide nucleotide = NAD+ + Diphosphate
- ModelSEED rxn00105 (ATP:nicotinamide-nucleotide adenylyltransferase; ATP:NMN adenylyltransferase; NAD+ pyrophosphorylase; NMN adenylyltransferase; Nicotinamide-nucleotide adenylyltransferase; Nicotinamide-nucleotide adenylyltransferase 1; R00137; adenosine triphosphate-nicotinamide mononucleotide transadenylase; diphosphopyridine nucleotide pyrophosphorylase; nicotinamide adenine dinucleotide pyrophosphorylase; nicotinamide mononucleotide adenylyltransferase; nicotinamide-nucleotide adenylyltransferase; nicotinamide-nucleotideadenylyltransferase): ATP + Nicotinamide ribonucleotide = NAD + PPi
- ModelSEED rxn30218 (Nicotinamide-nucleotide adenylyltransferase 1; ATP:NMN adenylyltransferase; ATP:nicotinamide-nucleotide adenylyltransferase; NAD+ pyrophosphorylase; NMN adenylyltransferase; Nicotinamide-nucleotide adenylyltransferase; YLR328W_3; adenosine triphosphate-nicotinamide mononucleotide transadenylase; diphosphopyridine nucleotide pyrophosphorylase; nicotinamide adenine dinucleotide pyrophosphorylase; nicotinamide mononucleotide adenylyltransferase; nicotinamide-nucleotide adenylyltransferase; nicotinamide-nucleotideadenylyltransferase): ATP + Nicotinamide ribonucleotide = NAD + PPi
- ModelSEED rxn31803 (Nicotinamide-nucleotide adenylyltransferase; ATP:NMN adenylyltransferase; ATP:nicotinamide-nucleotide adenylyltransferase; NAD+ pyrophosphorylase; NMN adenylyltransferase; Nicotinamide-nucleotide adenylyltransferase 1; adenosine triphosphate-nicotinamide mononucleotide transadenylase; diphosphopyridine nucleotide pyrophosphorylase; nicotinamide adenine dinucleotide pyrophosphorylase; nicotinamide mononucleotide adenylyltransferase; nicotinamide-nucleotide adenylyltransferase; nicotinamide-nucleotideadenylyltransferase; rxn67_p): ATP + Nicotinamide ribonucleotide = NAD + PPi
- ModelSEED rxn31815 (Nicotinamide-nucleotide adenylyltransferase; ATP:NMN adenylyltransferase; ATP:nicotinamide-nucleotide adenylyltransferase; NAD+ pyrophosphorylase; NMN adenylyltransferase; Nicotinamide-nucleotide adenylyltransferase 1; adenosine triphosphate-nicotinamide mononucleotide transadenylase; diphosphopyridine nucleotide pyrophosphorylase; nicotinamide adenine dinucleotide pyrophosphorylase; nicotinamide mononucleotide adenylyltransferase; nicotinamide-nucleotide adenylyltransferase; nicotinamide-nucleotideadenylyltransferase; rxn67_v): ATP + Nicotinamide ribonucleotide = NAD + PPi
- ModelSEED rxn31816 (Nicotinamide-nucleotide adenylyltransferase; ATP:NMN adenylyltransferase; ATP:nicotinamide-nucleotide adenylyltransferase; NAD+ pyrophosphorylase; NMN adenylyltransferase; Nicotinamide-nucleotide adenylyltransferase 1; adenosine triphosphate-nicotinamide mononucleotide transadenylase; diphosphopyridine nucleotide pyrophosphorylase; nicotinamide adenine dinucleotide pyrophosphorylase; nicotinamide mononucleotide adenylyltransferase; nicotinamide-nucleotide adenylyltransferase; nicotinamide-nucleotideadenylyltransferase; rxn67_x): ATP + Nicotinamide ribonucleotide = NAD + PPi
- ModelSEED rxn35311 (ATP:nicotinamide-nucleotide adenylyltransferase, nucleus; ATP:NMN adenylyltransferase; ATP:nicotinamide-nucleotide adenylyltransferase; NAD+ pyrophosphorylase; NMN adenylyltransferase; Nicotinamide-nucleotide adenylyltransferase; Nicotinamide-nucleotide adenylyltransferase 1; R_ANNATn; adenosine triphosphate-nicotinamide mononucleotide transadenylase; diphosphopyridine nucleotide pyrophosphorylase; nicotinamide adenine dinucleotide pyrophosphorylase; nicotinamide mononucleotide adenylyltransferase; nicotinamide-nucleotide adenylyltransferase; nicotinamide-nucleotideadenylyltransferase): ATP + Nicotinamide ribonucleotide = NAD + PPi
- VMH NMNAT: h + ATP + NMN => Nicotinamide adenine dinucleotide + Diphosphate
- VMH NMNATm: h + ATP + NMN => Nicotinamide adenine dinucleotide + Diphosphate
- VMH NMNATn: ATP + h + NMN => Diphosphate + Nicotinamide adenine dinucleotide
- VMH NMNATr: h + ATP + NMN => Nicotinamide adenine dinucleotide + Diphosphate
